Organism: Bacillus subtilis 168
Source: SubtiWiki

Genes in order:
1. yfkK (BSU_07870): unknown
2. yfkL (BSU_07860): unknown

Operon: yfkK to yfkL operon
